DAD1: pathway-derived functional interactions
Reactome functional interaction network. Organism: Homo sapiens.

- DAD1 is acted on by [expression control] ETS1, RAD21, SIN3A, SREBF1.
- DAD1 is functionally linked, without direction, to [same complex] DDOST, MAGT1, OST4, OSTC, RPN1, RPN2, STT3A, STT3B, TMEM258, TUSC3.